20-Hydroxyecdysone (cpd01712) in ModelSEED biochemistry

formula C27H44O7, charge 0, mass 480.0; SMILES CC(C)(O)CC[C@@H](O)C(C)(O)[C@H]1CC[C@@]2(O)C3=CC(=O)[C@@H]4C[C@@H](O)[C@@H](O)C[C@]4(C)[C@H]3CC[C@]12C; InChIKey NKDFYOWSKOHCCO-KHQAIKDHSA-N

Synonyms: (22R)-2beta,3beta,14alpha,20,22,25-hexahydroxy-5beta-cholest-7-en-6-one; 20-OH ecdysone; Crustecdysone; Ecdysterone; beta-Ecdysone; beta-Ecdysterone

KEGG C02633; MetaCyc CPD-276; ChEBI 16587

Formed in:
- O2 + Ecdysone + AH2 <=> H2O + 20-Hydroxyecdysone + A (rxn06161, EC 1.14.99.22)
- O2 + Ecdysone + Donor-H2 <=> H2O + 20-Hydroxyecdysone + Acceptor (rxn19647, EC 1.14.99.22)
- O2 + 2 H+ + Ecdysone + 2 Reduced-adrenal-ferredoxins <=> H2O + 20-Hydroxyecdysone + 2 Oxidized-adrenal-ferredoxins (rxn41102, EC 1.14.99.22)
- O2 + Ecdysone + Reduced flavin <=> H2O + H+ + 20-Hydroxyecdysone + Flavin (rxn41669)
- O2 + 2 H+ + Ecdysone + Donor-H2 <=> H2O + 20-Hydroxyecdysone + Sulfur-Acceptors (rxn48874)
- H2O + (22R)-2beta,3beta,14,20,25-pentahydroxy-6-oxo-5beta-cholest-7-en-22-yl phosphate => Phosphate + 20-Hydroxyecdysone (rxn55491)
Consumed in:
- 20-Hydroxyecdysone => 20,26-Dihydroxyecdysone (rxn11529, EC 1.14.-.-)
- O2 + 20-Hydroxyecdysone + Reduced flavin <=> H2O + H+ + Flavin + 20,26-dihydroxyecdysone (rxn40547)
- 3 O2 + 20-Hydroxyecdysone + 3 Reduced flavin <=> 4 H2O + 4 H+ + 3 Flavin + 20-hydroxyecdysonate (rxn47236)